Major facilitator superfamily multidrug transporter FLU1 (gene FLU1, UniProt G1UB37, HMDBP12806); also called Fluconazole resistance protein 1

Organism: Candida albicans SC5314
Specific function: Major facilitator superfamily transporter that mediates resistance to structurally and functionally unrelated compounds including cycloheximide but also azoles such as fuconazole, ketoconazole and itraconazole (PubMed:11065353, PubMed:11181345). Mediates also efflux of histatin 5, a salivary human antimicrobial peptide, and is responsible for reduction of its toxicity in C.albicans (PubMed:23380720, PubMed:28953977).
Domains: MFS_1 (PF07690)

Associated metabolites:
Cycloheximide

Gene Ontology:
Biological process: xenobiotic detoxification by transmembrane export across the plasma membrane; fluconazole transport; spermidine transport; peptide transport
Cellular component: plasma membrane; integral to membrane
Molecular function: xenobiotic transporter activity

References:
PMID 15123810, PMID 17419877, PMID 24025428, PMID 11065353, PMID 15937140, PMID 11181345, PMID 19395663, PMID 19420894, PMID 23380720, PMID 23769565, PMID 24962255, PMID 28953977